A biochemical reaction

[Equation]
Naphthalene + NADPH + Oxygen + H+ <=> (1R,2S)-Naphthalene 1,2-oxide + NADP+ + H2O

[Compounds]
  H2O (C00001, H2O)
  NADPH (C00005, C21H30N7O17P3)
  NADP+ (C00006, C21H29N7O17P3)
  Oxygen (C00007, O2)
  H+ (C00080, H)
  Naphthalene (C00829, C10H8)
  (1R,2S)-Naphthalene 1,2-oxide (C14786, C10H8O)

[Substrate-product pairs]
  NADPH / NADP+ (RC00001)
  Naphthalene / (1R,2S)-Naphthalene 1,2-oxide (RC01445)

[Pathways]
  Metabolism of xenobiotics by cytochrome P450 (map00980)

The reaction described above: naphthalene,NADPH:oxygen oxidoreductase (RH-hydroxylating or -epoxidizing)
KEGG reaction R07000

[Enzymes]
  unspecific monooxygenase (EC 1.14.14.1)
  (EC 1.14.14.-)

[Orthologs]
  cytochrome P450 family 1 subfamily A1 (CYP1A1, K07408): human CYP1A1
  cytochrome P450 family 1 subfamily A2 (CYP1A2, K07409): human CYP1A2
  cytochrome P450 family 2 subfamily E1 (CYP2E1, K07415): human CYP2E1
  cytochrome P450 family 2 subfamily F (CYP2F, K07416): human CYP2F1
  cytochrome P450 family 2 subfamily S1 (CYP2S1, K07420): human CYP2S1
  cytochrome P450 family 2 subfamily A6 (CYP2A6, K17683): human CYP2A6, CYP2A7
  cytochrome P450 family 3 subfamily A4 (CYP3A4, K17689): human CYP3A4
  cytochrome P450 family 2 subfamily B6 (CYP2B6, K17709): human CYP2B6

[Comment]
  CYP1A1/2, CYP2B, CYP2E1, CYP2F, CYP2S1, CYP3A4, CYP2A6
